Organism: Streptococcus pyogenes serotype M1

Member: Glutamate formimidoyltransferase, gene M5005_Spy1772, UniProt Q99XR4, EC 2.1.2.5, 6.3.3.2
  (6S)-5-formyl-5,6,7,8-tetrahydrofolate + L-glutamate = N-formyl-L-glutamate + (6S)-5,6,7,8-tetrahydrofolate + H(+) [RHEA:23240] PMID:20952389
  5-formimidoyltetrahydrofolate + L-glutamate = N-formimidoyl-L-glutamate + (6S)-5,6,7,8-tetrahydrofolate [RHEA:15097] PMID:20952389
  (6S)-5-formyl-5,6,7,8-tetrahydrofolate + ATP = (6R)-5,10-methenyltetrahydrofolate + ADP + phosphate [RHEA:10488] PMID:20952389
  Location: Cytoplasm
  Function: Catalyzes the transfer of the formyl group from N-formylglutamate to tetrahydrofolate (THF) to yield 5-formyltetrahydrofolate (5-CHO-THF) and glutamate (Glu). The triglutamate form of 5-CHO-THF (5-CHO-THF-Glu3) can also be used as substrate. It can also catalyze the transfer of the formimino group from N-formiminoglutamate to tetrahydrofolate (THF) to yield 5-formiminotetrahydrofolate (5-NH=CH-THF) and glutamate (Glu). It can replace YgfA to catalyze the irreversible ATP-dependent transformation of 5-CHO-THF to form 5,10-methenyltetrahydrofolate (5,10-CH=THF).
Member: Formate--tetrahydrofolate ligase 1, gene fhs1 (SPy_1213), UniProt Q99ZI9, EC 6.3.4.3
  (6S)-5,6,7,8-tetrahydrofolate + formate + ATP = (6R)-10-formyltetrahydrofolate + ADP + phosphate [RHEA:20221]
  Evidence for the pathway: by sequence model
Member: Formate--tetrahydrofolate ligase 2, gene fhs2 (SPy_2085), UniProt Q99XR2, EC 6.3.4.3
  (6S)-5,6,7,8-tetrahydrofolate + formate + ATP = (6R)-10-formyltetrahydrofolate + ADP + phosphate [RHEA:20221]
  Evidence for the pathway: by sequence model
Member: Bifunctional protein FolD, gene folD (SPy_1502), UniProt Q99YX2, EC 1.5.1.5, 3.5.4.9
  (6R)-5,10-methylene-5,6,7,8-tetrahydrofolate + NADP(+) = (6R)-5,10-methenyltetrahydrofolate + NADPH [RHEA:22812]
  (6R)-5,10-methenyltetrahydrofolate + H2O = (6R)-10-formyltetrahydrofolate + H(+) [RHEA:23700]
  Evidence for the pathway: by sequence model
Member: Serine hydroxymethyltransferase, gene glyA (SPy_1145), UniProt Q99ZP1, EC 2.1.2.1
  (6R)-5,10-methylene-5,6,7,8-tetrahydrofolate + glycine + H2O = (6S)-5,6,7,8-tetrahydrofolate + L-serine [RHEA:15481]
  Cofactors: pyridoxal 5'-phosphate
  Location: Cytoplasm
  Evidence for the pathway: by sequence model

Pathway: tetrahydrofolate interconversion (one-carbon metabolism) in Streptococcus pyogenes serotype M1.
